Pathway: Nitrogen metabolism
Organism: Paenarthrobacter aurescens (strain TC1)

Class: Nitrogen metabolism

Member: Peroxynitrite isomerase, gene AAur_2983, UniProt A1R8X8, EC 5.99.-.-
  peroxynitrite => nitrate [RHEA:63116]
  Cofactors: heme b
  Evidence for the pathway: by sequence model
